ADGRG6: pathway-derived functional interactions
Reactome functional interaction network. Organism: Homo sapiens.

ADGRG6 is functionally linked, without direction, to [same reaction] HDAC2, SMARCA4, SOX10.